# KNL1 complex
Type: complex
Organism: Homo sapiens
Identifier: SIGNOR-C363
Members: ZWINT, KNL1

Curated causal relations that act on it:
- KNL1 (Outer kinetochore KNL1 complex subunit KNL1) is a component of KNL1 complex (complex).
  Evidence (PMID 27881301): KNL1C (known as Spc105 complex in S. cerevisiae) contains the KNL1 and ZWINT subunits.
- ZWINT (Outer kinetochore KNL1 complex subunit ZWINT) is a component of KNL1 complex (complex).
  Evidence (PMID 27881301): KNL1C (known as Spc105 complex in S. cerevisiae) contains the KNL1 and ZWINT subunits.